SMTNL2: innate immunity interactions
Curated in InnateDB. Organism: Homo sapiens.

APP interacts with SMTNL2 (physical association). protein array, PMID 21832049